Relations of Homo sapiens MCPH1 in PhosphoSitePlus, through Pathway Commons

MCPH1 has its phosphorylation controlled by ATM [PMID 25159151, 25301947]; ATR [PMID 25159151, 25301947].